Lats1 (MGI:MGI:1333883)
GO-CAM causal activity model. Organism: Mus musculus.

Annotated activities:
- Lats1 acts causally upstream of or within keratinocyte differentiation [genetic interaction: PMID 18369314]
- Lats1 acts causally upstream of or within hippo signaling [genetic interaction: PMID 18369314]
- Lats1 acts causally upstream of or within intracellular protein localization (primary input Yap1) [genetic interaction: PMID 19289085]
- Lats1 acts causally upstream of or within inner cell mass cellular morphogenesis [genetic interaction: PMID 23824537]
- Lats1 acts causally upstream of or within inner cell mass cell fate commitment [genetic interaction: PMID 23824537]